E3 ubiquitin-protein ligase FANCL
KEGG ortholog K10606
Symbol: FANCL, PHF9
EC: 2.3.2.27

[Pathways]
Fanconi anemia pathway (map03460)
Ubiquitin mediated proteolysis (map04120)

[Diseases]
Fanconi anemia (H00238)

[Functional classification]
KEGG Orthology (KO) > Brite Hierarchies > Protein families: genetic information processing > Ubiquitin system
KEGG Orthology (KO) > Brite Hierarchies > Protein families: genetic information processing > DNA repair and recombination proteins
Enzymes > 2. Transferases > 2.3  Acyltransferases > 2.3.2  Aminoacyltransferases > 2.3.2.27  RING-type E3 ubiquitin transferase
Ubiquitin system > Ubiquitin ligases (E3) > Single Ring-finger type E3 > Other single Ring-finger type E3
DNA repair and recombination proteins > Eukaryotic type > DSBR (double strand breaks repair) > FA (Fanconi anemia) pathway > FA core complex

[Genes in model organisms]
Homo sapiens (human): FANCL
Mus musculus (house mouse): Fancl
Drosophila melanogaster (fruit fly): Fancl
Arabidopsis thaliana (thale cress): AT5G65740
Rattus norvegicus (rat): Fancl
Danio rerio (zebrafish): fancl

[References]
Meetei AR et al. A novel ubiquitin ligase is deficient in Fanconi anemia. Nat Genet 35:165-70 (2003) doi:10.1038/ng1241
